Pathway figure: In bladder cancer, YAP1 activity is regulated by YAP1 gene expression, post-transcriptional mRNA modifications, and the activity of the Hippo signaling pathway
Paper: Advances in research on the carcinogenic mechanisms and therapeutic potential of YAP1 in bladder cancer (Review). Tianyu Huang, et al. Oncol Rep. 2025 Jan;53(1). PMC11599795, F2
Automatic matches of the figure's words to Homo sapiens gene names (unchecked): LATS2, LATS1, YAP1

Caption: In bladder cancer, YAP1 activity is regulated by YAP1 gene expression, post-transcriptional mRNA modifications, and the activity of the Hippo signaling pathway. YAP1 protein modifications also affect its activity and function. 4-HNE regulates YAP1 activity through phosphorylation, accelerating its degradation, while MINDY enhances its stability through deubiquitination. Activated YAP1 will enter the nucleus and bind to TEAD to regulate downstream target genes. 4-HNE, 4-hydroxynonenal; YAP, Yes-associated protein; LATS1/2, large tumor suppressor kinase 1/2; DUB, deubiquitination; TEAD, TEA domain
